Pathway figure: The results of protein-protein interactions were identified with STRING database
Paper: A systematic analysis of immune genes and overall survival in cancer patients. Qian Wang, et al. BMC Cancer. 2019;19:1225. PMC6915928, F2
Candidate Homo sapiens genes, from OCR of the figure and alias matching: CD37, LY9, ICOS, ITK, CD48, CYTIP, ACAP1, PTPRC, BLNK, SLAMF1, CD3E, ITGAL, CD40LG, CIITA, LGALS2, CD3G, GRAP2, CD27, WAS, LTB, CSF2RB, TSHR, PRKCB, APOBEC3H, ARHGAP15, TLR10

Caption: The results of protein-protein interactions were identified with STRING database. a Interactions of the proteins encoded by the 48 PIGs, which were shared ≥5 of 6 cancer types (BRCA, CESC, HNSC, LUAD, SARC, and LGG). b Eleven genes participated in the TCR signaling pathway
